Decrease, Growth leads to Decrease, Population growth rate
Key event relationship 2169, AOP-Wiki
Upstream event: Decrease, Growth
Downstream event: Decrease, Population growth rate

Part of:
- Binding to plastoquinone B site leading to decreased population growth rate via photosystem II inhibition (AOP 567)